Organism: Homo sapiens

Ligands in cell-cell communication lists:
CLCF1 (Cardiotrophin-like cytokine factor 1): listed by Qiao 2014
IL25 (Interleukin-25): listed by Qiao 2014

Receptor: MED17
Protein name: Mediator of RNA polymerase II transcription subunit 17